# Ferricrocin biosynthesis, ornithine => ferricrocin
KEGG module M01070
Class: Pathway modules > Biosynthesis of other secondary metabolites > Biosynthesis of other fungal compounds

Reaction steps
(1) L-Ornithine => N5-Hydroxy-L-ornithine. L-Ornithine + NADPH + H+ + Oxygen <=> N5-Hydroxy-L-ornithine + NADP+ + H2O (R10789, EC 1.14.13.195, 1.14.13.196); catalysed by L-ornithine N5-monooxygenase (pvdA, SIDA, K10531).
(2) N5-Hydroxy-L-ornithine => N5-Acetyl-N5-hydroxy-L-ornithine. N5-Hydroxy-L-ornithine + Acetyl-CoA <=> N5-Acetyl-N5-hydroxy-L-ornithine + CoA (R13749, EC 2.3.1.-); catalysed by N5-hydroxyornithine acetyltransferase (SIDL, K22884).
(3) N5-Acetyl-N5-hydroxy-L-ornithine => Ferricrocin. 3 N5-Acetyl-N5-hydroxy-L-ornithine + 2 Glycine + L-Serine <=> Ferricrocin (R13750); catalysed by ferricrocin synthase (SIDC, K22148).

Required orthologs, block by block
(1) L-ornithine N5-monooxygenase (pvdA, SIDA, K10531)
(2) N5-hydroxyornithine acetyltransferase (SIDL, K22884)
(3) ferricrocin synthase (SIDC, K22148)

Logical definition
K10531 K22884 K22148

Organisms with the complete set
- 87 genomes: Fungi 87
- Including Neurospora crassa, Neurospora tetrasperma, Sordaria macrospora, Podospora anserina, Thermothielavioides terrestris, Thermothelomyces thermophilus

Pathways
- Biosynthesis of various siderophores (map00975)
- Metabolic pathways (map01100)
- Biosynthesis of secondary metabolites (map01110)

References
- Schrettl M et al. Distinct roles for intra- and extracellular siderophores during Aspergillus fumigatus infection. PLoS Pathog 3:1195-207 (2007) doi:10.1371/journal.ppat.0030128
- Blatzer M et al. SidL, an Aspergillus fumigatus transacetylase involved in biosynthesis of the siderophores ferricrocin and hydroxyferricrocin. Appl Environ Microbiol 77:4959-66 (2011) doi:10.1128/AEM.00182-11
